6-OH-BDE-47
Rattus norvegicus, Comparative Toxicogenomics Database, MeSH C580599

Effects on cell and tissue processes:
- 1,1'-diheptyl-4,4'-bipyridinium inhibits the reaction [6-OH-BDE-47 affects calcium ion homeostasis], in Cerebral Cortex, Microsomes (PMID 30056177)
- 6-OH-BDE-47 affects calcium ion homeostasis, in Cerebral Cortex, Microsomes (PMID 30056177)
- Heparin inhibits the reaction [6-OH-BDE-47 affects calcium ion homeostasis], in Cerebral Cortex, Microsomes (PMID 30056177)
- Thapsigargin promotes the reaction [6-OH-BDE-47 affects calcium ion homeostasis], in Cerebral Cortex, Microsomes (PMID 30056177)
